Organism: Homo sapiens
Source: Phosphatome, fold

Members (20):
1. ACP2, ACP3, ACP4, ACP6, BPGM, MINPP1, PFKFB1, PFKFB2, PFKFB3, PFKFB4, PGAM1, PGAM2, PGAM4, PGAM5, PPIP5K1, PPIP5K2, PXYLP1, TIGAR, UBASH3A, UBASH3B

Category: HP